Caption: Schematic of the hypothetical molecular mechanisms underlying the protective effects of carnosine against neuronal death induced by Zn. Zn and Cu are stored in presynaptic vesicles and secreted to the synaptic clefts during ischemia. Excess amounts of secreted Zn can translocate into cells and induce disruption of Ca2+ homeostasis, energy failure in mitochondria, ER stress and oxidative stress, and apoptotic neuronal death. Co-exposure to Cu2+ enhances these effects. These pathways are inhibited by Zn chelators (Ca-EDTA and o-phenanthroline (o-phe)), Ca2+ channel blockers (Al3+ and nimodipine), energy substrates (pyruvate (Pyr) and citrate (Cit)), and the inhibitor of the ER stress pathway (dantrolene (Dant)) or the inhibitor the SAPK/JNK signaling pathway (SP600125), antioxidants (HSA-Trx), or carnosine (CAR). Carnosine is synthesized in glial cells and is secreted in response to stimulation by glutamate and Zn. It protects neurons from Zn neurotoxicity. Carnosine inhibits the ER stress-related apoptotic pathways and the ROS pathway.
Paper: Carnosine as a Possible Drug for Zinc-Induced Neurotoxicity and Vascular Dementia. Masahiro Kawahara, et al. Int J Mol Sci. 2020 Apr;21(7):2570. PMC7177235, F2
Pathway figure: The hypothetical molecular mechanisms underlying the protective effects of carnosine against neuronal death induced by Zn
